Data on one enzyme class from the literature (BRENDA)
Activators (+) in Pseudomonas aeruginosa: myristoyl-ACP myristoyl-ACP is the likely physiological binding partner for WaaP [Kreamer 2018]
Variants in Pseudomonas aeruginosa: A214F mutation in mid pocket, able to grow in an EDTA resistance assay [Kreamer 2018]; A214L mutation in mid pocket, able to grow in an EDTA resistance assay [Kreamer 2018]; A214W mutation in mid pocket, able to grow in an EDTA resistance assay [Kreamer 2018]; D163A mutation in HRD motif, no growth in an EDTA resistance assay [Kreamer 2018]; D188N mutation in ATP binding, no growth in an EDTA resistance assay [Kreamer 2018]; E78A mutation in ATP binding, able to grow in an EDTA resistance assay [Kreamer 2018]; H161A mutation in HRD motif, no growth in an EDTA resistance assay [Kreamer 2018]; H168A mutation in substrate binding, no growth in an EDTA resistance assay [Kreamer 2018]; K51A mutation in ATP binding, no growth in an EDTA resistance assay [Kreamer 2018]; K69A mutation in substrate binding, able to grow in an EDTA resistance assay [Kreamer 2018]; L143W mutation in lipid terminus, able to grow in an EDTA resistance assay [Kreamer 2018]; L219W mutation in mid pocket, able to grow in an EDTA resistance assay [Kreamer 2018]; L228A mutation in pocket proximal to phosphopentatheine, able to grow in an EDTA resistance assay [Kreamer 2018]; L228W mutation in pocket proximal to phosphopentatheine, able to grow in an EDTA resistance assay [Kreamer 2018]; WaaP produced by in vitro transcription-translation is insoluble unless acyl-ACP is present. WaaP variants designed to perturb the acyl-ACP interaction are less stable in cells and exhibit reduced kinase function [Kreamer 2018]; R162A mutation in HRD motif, able to grow in an EDTA resistance assay [Kreamer 2018]; R191A mutation in substrate binding, no growth in an EDTA resistance assay [Kreamer 2018]; R221E/R222E/R226E/R229E/R237E mutation in ACP binding, no growth in an EDTA resistance assay [Kreamer 2018]; R222A mutation in ACP binding, able to grow in an EDTA resistance assay [Kreamer 2018]; R222A/R226A mutation in ACP binding, able to grow in an EDTA resistance assay [Kreamer 2018]; R222E mutation in ACP binding, able to grow in an EDTA resistance assay [Kreamer 2018]; R222E/R226E mutation in ACP binding, able to grow in an EDTA resistance assay [Kreamer 2018]; R222E/R226E/R237E mutation in ACP binding, able to grow in an EDTA resistance assay [Kreamer 2018]; R226A mutation in ACP binding, able to grow in an EDTA resistance assay [Kreamer 2018]; R226E mutation in ACP binding, able to grow in an EDTA resistance assay [Kreamer 2018]; S127L mutation in lipid terminus, able to grow in an EDTA resistance assay [Kreamer 2018]
Variants in Pseudomonas aeruginosa: T198A mutation in phosphorylation site, able to grow in an EDTA resistance assay [Kreamer 2018]; V147L mutation in mid pocket, able to grow in an EDTA resistance assay [Kreamer 2018]; V147L/L219W mutation in mid pocket, able to grow in an EDTA resistance assay [Kreamer 2018]; V147W mutation in mid pocket, no growth in an EDTA resistance assay [Kreamer 2018]; V147W/214F mutation in mid pocket, no growth in an EDTA resistance assay [Kreamer 2018]; Y165A mutation in substrate binding, no growth in an EDTA resistance assay [Kreamer 2018]
Crystal structure in Pseudomonas aeruginosa: structure in complex with acylated-acyl carrier protein (acyl-ACP) [Kreamer 2018]
Cloning in Pseudomonas aeruginosa: expression in Escherichia coli. WaaP produced by in vitro transcription-translation is insoluble unless acyl-ACP is present [Kreamer 2018]
Natural substrates and products in Escherichia coli: ATP + an alpha-Hep-(1->3)-alpha-Hep-(1->5)-[alpha-Kdo-(2->4)]-alpha-Kdo-(2->6)-[lipid A] -> ADP + an alpha-Hep-(1->3)-4-O-phospho-alpha-Hep-(1->5)-[alpha-Kdo-(2->4)]-alpha-Kdo-(2->6)-[lipid A] [Yethon 2001]
Metals and ions in Escherichia coli: Mg2+ (activity is absolutely dependent upon the presence of Mg2+, maximum activity at 17.5 mM) [Yethon 2001]; Ca2+ cannot substitute for Mg2+ [Yethon 2001]
KM in Escherichia coli: 0.076 mM for an alpha-Hep-(1->3)-alpha-Hep-(1->5)-[alpha-Kdo-(2->4)]-alpha-Kdo-(2->6)-[lipid A] (pH 7.5, 35°C) [Yethon 2001]; 0.13 mM for ATP (pH 7.5, 35°C) [Yethon 2001]
Function in Escherichia coli: physiological function (WaaP is required for the addition of phosphate to O-4 of the first heptose residue of the lipopolysaccharide inner core region. WaaP is necessary for resistance to hydrophobic and polycationic antimicrobials in Escherichia coli) [Yethon 2001]
Variants in Escherichia coli: D162A (mutant shows negligible kinase activity) [Yethon 2001]
Subunits in Escherichia coli: x * 31049, calculated from sequence, x * 33000, SDS-PAGE of recombinant His-tagged protein [Yethon 2001]
pH optimum in Escherichia coli: 8-9 [Yethon 2001]
pI in Escherichia coli: 9.8 (calculated from sequence) [Yethon 2001]
Cloning in Escherichia coli: expression in Escherichia coli [Yethon 2001]
Purification in Escherichia coli: recombinant protein, purified by immobilized metal affinity chromatography and subtractive anion exchange chromatography [Yethon 2001]

Enzyme: EC 2.7.1.235: lipopolysaccharide core heptose(I) kinase.
MetaCyc pathways: lipid A-core biosynthesis (E. coli K-12); lipid A-core biosynthesis (Salmonella)
Protein in Pseudomonas aeruginosa: waaP (Q9HUF7) (cf. EC 2.7.10.2) [Kreamer 2018]
Names used in Pseudomonas aeruginosa: RfaP [Kreamer 2018]; WaaP [Kreamer 2018]
Protein in Escherichia coli: waaP (Q9R9D6) [Yethon 2001]
Names used in Escherichia coli: RfaP [Yethon 2001]; WaaP [Yethon 2001]
Protein in Pseudomonas aeruginosa DSM 22644: waaP (Q9HUF7) (cf. EC 2.7.10.2) [Kreamer 2018]

References:
[Yethon 2001] Yethon, J.A.; Whitfield, C. Purification and characterization of WaaP from Escherichia coli, a lipopolysaccharide kinase essential for outer membrane stability (2001), J. Biol. Chem., 276, 5498-5504 .
[Kreamer 2018] Kreamer, N.; Chopra, R.; Caughlan, R.; Fabbro, D.; Fang, E.; Gee, P.; Hunt, I.; Li, M.; Leon, B.; Muller, L.; Vash, B.; Woods, A.; Stams, T.; Dean, C.; Uehara, T. Acylated-acyl carrier protein stabilizes the Pseudomonas aeruginosa WaaP lipopolysaccharide heptose kinase (2018), Sci. Rep., 8, 14124 .